MNXR133877: D-aspartate ligase

Reaction: D-aspartate (MNXM1364496) + ATP (MNXM3) + hydroxylamine (MNXM730229) = D-Aspartylhydroxamate (MNXM167547) + ADP (MNXM40333) + phosphate (MNXM9)
Not balanced or not checked.
EC numbers: 6.3.1.12 (D-aspartate ligase)

The same reaction in each source database:
- SABIO-RK 9650: ATP + Hydroxylamine + D-Aspartate = ADP + Phosphate + D-Aspartylhydroxamate
